Pathway figure: TGFB2-induced formation of lipid droplets supports acidosis-driven EMT and the metastatic spreading of cancer cells
Paper: TGFβ2-induced formation of lipid droplets supports acidosis-driven EMT and the metastatic spreading of cancer cells. Cyril Corbet, et al. Nat Commun. 2020;11:454. PMC6978517, F7
Automatic matches of the figure's words to Homo sapiens gene names (unchecked): CD36, SMAD3, SMAD2, ACSL1, DGAT1, ZEB1, PLIN2, CDH2, VIM

Caption: Acidosis triggers TGF-β2 upregulation/activation in a TSP1-dependent manner (1) and promotes an autocrine signaling pathway through TGF-βRI receptor and subsequent Smad2/3 phosphorylation (2) in cancer cells. TGFβ2-mediated signaling pathways induce a partial EMT gene programme (3) as well as a PKCζ-dependent translocation of CD36 fatty acid translocase to the plasma membrane (4). TGF-β2 autocrine signaling, in acidosis-adapted cancer cells, favors the uptake of long-chain fatty acids (5), the latter being oxidized in mitochondria for energy production (6) but also stored, as neutral lipids (triacylglycerols) in lipid droplets, in a DGAT1-dependent manner (7); the resulting increase in the cellular acetyl-CoA pool accounts for an overall increase in the acetylation of proteins, including Smad2 (thereby increasing its transcriptional activity). Both TGFβ2-induced partial EMT and lipid storage participate to increase survival (i.e., anoikis resistance) and invasion capacities that support in vivo metastatic spreading, ATP needs being fulfilled by FAO upon preferred hydrolysis of TG stored into LD (8). Inhibitors able to block different steps of the acidosis-induced TGF-β2/DGAT1 axis are indicated in red. ACSL1: acyl-CoA synthetase long chain family member 1; ATGL: adipose triglyceride lipase; CPT1: carnitine palmitoyltransferase 1; DAG: diacylglycerol; endo: endosomes; FA: fatty acids; PKCζ: protein kinase C ζ; PLIN2: perilipin 2; TAG: triacylglycerol; TSP-1: thrombospondin-1.
